Analysis of Competitive Endogenous RNA Regulatory Network of Exosomal Breast Cancer Based on exoRBase
Analysis of Competitive Endogenous RNA Regulatory Network of Exosomal Breast Cancer Based on exoRBase. Kangle Zhu, et al. Evol Bioinform Online. 2022;18:11769343221113286. PMC9309761, F4

p53 signaling pathway mechanism diagram.

Candidate Homo sapiens genes, from OCR of the figure and alias matching: E2F1, MYC, ATM, ATR, CYC1, CD82, PERP, BAD, BID
